MNXR201439: reaction in the MetaNetX namespace

Reaction: octadecanoyl-CoA + 3-oxosphinganine = N-octadecanoyl-3-oxosphinganine + H(+) + CoA
Mass and charge balanced.

The same reaction in each source database:
- Rhea 70387: 3-oxosphinganine + octadecanoyl-CoA = N-octadecanoyl-3-oxosphinganine + CoA + H(+)
